MNXR101187: Lysophospholipase L2 (2-acylglycerophosphoethanolamine, n-C16:1)

Reaction: (9Z)-hexadecenoate + glycerophosphatidylethanolamine = 2-Acyl-sn-glycero-3-phosphoethanolamine (n-C16:1) + H2O
Not balanced or not checked.
Compounds:
- (9Z)-hexadecenoate (MNXM1107900; chebi:32372), C16H29O2, charge -1, SMILES CCCCCC/C=C\CCCCCCCC(=O)[O-]
- glycerophosphatidylethanolamine (MNXM1364224; chebi:52330), C5H14NO6P, charge 0, SMILES NCCOP(=O)(O)OCC(O)CO
- 2-Acyl-sn-glycero-3-phosphoethanolamine (n-C16:1) (MNXM3448; biggM:2agpe161)
- H2O (WATER; mnx:WATER), H2O, charge 0, SMILES [H]O[H]

The same reaction in each source database:
- BiGG LPLIPAL2E161 (Lysophospholipase L2 (2-acylglycerophosphoethanolamine, n-C16:1)): Sn-Glycero-3-phosphoethanolamine + H+ + Hexadecenoate (n-C16:1) = 2-Acyl-sn-glycero-3-phosphoethanolamine (n-C16:1) + H2O H2O
